Relations of Homo sapiens SLA in PhosphoSitePlus, through Pathway Commons

SLA has its phosphorylation controlled by KIT [PMID 19605366, 24284075].